Reaction: a [mitogen-activated protein kinase]-L-tyrosine + H(+) + ATP = ADP + O(4)-phospho-L-tyrosine residue
Mass and charge balanced.

The same reaction in each source database:
- MetaCyc: ATP + a [mitogen-activated protein kinase]-L-tyrosine = a [mitogen-activated protein kinase] L-tyrosine phosphate + ADP + H+

Names: mitogen-activated protein kinase kinase
EC numbers: 2.7.12.2 (mitogen-activated protein kinase kinase)
Source identifiers: MetaCyc RXN-16317
MetaNetX MNXR120013
